hsa-miR-383-5p
Homo sapiens, miRTarBase

Content: experimentally tested microRNA to target interactions; genes are those of the organism named

Repressed targets with strong evidence (14):
- ATR (ATR checkpoint kinase): Immunofluorescence, Luciferase reporter assay, qRT-PCR, Western blot; PMID 26261078
- CCND1 (cyclin D1): Immunofluorescence, Immunohistochemistry, In situ hybridization, Luciferase reporter assay, Microarray, QRTPCR, Western blot; Luciferase reporter assay (site UCUGAUCG); PMID 23640459, 25450356
- DIO1 (iodothyronine deiodinase 1): Luciferase reporter assay, qRT-PCR, Western blot (site ACUAGCUCAGAUUUUUCUGAUCUUAAGCAAA, ACUAGCUCAGAUUUUUCGGCUAUUAAGCAAA); PMID 21912701
- IGF1R (insulin like growth factor 1 receptor): Luciferase reporter assay (site AUCCUACUCUGGA, AUCCUACUCUGGAAACUGUACU); PMID 23564324
- IRF1 (interferon regulatory factor 1): Flow, Immunofluorescence, Luciferase reporter assay, qRT-PCR, Western blot (site GGAUCUUGCCACAUUUCUGAUCA, GGACUUUGCCACAUUUCUGAUCA); PMID 21368870
- LDHA (lactate dehydrogenase A): HITS-CLIP, luciferasereporterassay, qrt-pcr (site UGUUGUCCUUUUAUCUGAUCU); PMID 31637133
- NOS3 (nitric oxide synthase 3): Luciferase reporter assay, Western blotting, qRT-PCR (site CTGGCCTCCCAAAGTG CTGC); PMID 36866732
- PICSAR (P38 inhibited cutaneous squamous cell carcinoma associated lincRNA): Luciferase reporter assay; PMID 26539909
- PPP1R10 (protein phosphatase 1 regulatory subunit 10): Luciferase reporter assay, qRT-PCR, Western blot (site GUUUUCUGAUC, TTCTGATC-TTCTGTAG); PMID 24462707
- PRDX3 (peroxiredoxin 3): Luciferase reporter assay (site acacacattgaaagcttctgatca); PMID 23227829
- RBM3 (RNA binding motif protein 3): Luciferase reporter assay, Western blotting, Microarray, Immunohistochemistry (IHC), qRT-PCR; PMID 31819536
- SHMT2 (serine hydroxymethyltransferase 2): Luciferase reporter assay, Western blotting, qRT-PCR, Immunohistochemistry (IHC) (site CCUCCUCUUUCUGUCUCUGAUCA); PMID 38577602
- TNFSF13 (TNF superfamily member 13): ELISA, Luciferase reporter assay, qRT-PCR, Western blot; PMID 26385772
- VEGFA (vascular endothelial growth factor A): ELISA, Luciferase reporter assay (site TGTTTCCAATCTCTCTCTCCCTGATCG); Luciferase reporter assay, Western blotting, qRT-PCR (site AUUAAAGAAUUUAAUUCUGAUCU); PMID 18320040, 37592783

Weak evidence from HITS-CLIP, PMID 19536157 (6):
SYNRG, SUCO, RBM27, VMA12, SMC2, CAPN6

Weak evidence from HITS-CLIP, PMID 23313552 (9):
GDPD5 ALDH1B1 WAC CDC50A SRSF2 MRNIP DYRK2 GLUL CRTC3

Weak evidence from HITS-CLIP, PMID 23706177 (1):
- SLC11A2 (solute carrier family 11 member 2)

Weak evidence from HITS-CLIP, PMID 23824327 (10):
WDR5B, PEAR1, CLIC6, SLC35E2A, KCNJ12, PCNX2, SH3TC2, ZBTB21, TMEM59, MICA

Weak evidence from HITS-CLIP, PMID 24906430 (1):
HEBP2

Weak evidence from HITS-CLIP, PMID 27418678 (1):
HNRNPH1

Weak evidence from HITS-CLIP, PMID 28735896 (1):
- CPLANE2 (ciliogenesis and planar polarity effector complex subunit 2)

Weak evidence from PAR-CLIP, PMID 20371350 (15):
- MOB4 (MOB family member 4, phocein)
- GTPBP3 (GTP binding protein 3, mitochondrial)
- DDIT4 (DNA damage inducible transcript 4)
- MSH6 (mutS homolog 6)
- TSN (translin)
- GGA2 (golgi associated, gamma adaptin ear containing, ARF binding protein 2)
- ATG10 (autophagy related 10)
- RPL41 (ribosomal protein L41)
- RIMBP3C (RIMS binding protein 3C)
- PCDH11X (protocadherin 11 X-linked)
- TWF1 (twinfilin actin binding protein 1)
- KLHL15 (kelch like family member 15)
- DDX21 (DExD-box helicase 21)
- HSPE1-MOB4 (HSPE1-MOB4 readthrough)
- UNC119B (unc-119 lipid binding chaperone B)

Weak evidence from PAR-CLIP, PMID 21572407 (8):
- CENPN (centromere protein N)
- GAS1 (growth arrest specific 1)
- GATA6 (GATA binding protein 6)
- GOSR1 (golgi SNAP receptor complex member 1)
- PCDH11Y (protocadherin 11 Y-linked)
- SFPQ (splicing factor proline and glutamine rich)
- TAF13 (TATA-box binding protein associated factor 13)
- ZFP37 (ZFP37 zinc finger protein)

Weak evidence from PAR-CLIP, PMID 22012620 (5):
- ANKRD44 (ankyrin repeat domain 44)
- TRIM71 (tripartite motif containing 71)
- PLA2G4D (phospholipase A2 group IVD)
- ZNF699 (zinc finger protein 699)
- ADSS2 (adenylosuccinate synthase 2)

Weak evidence from PAR-CLIP, PMID 22100165 (1):
- ZMYM2 (zinc finger MYM-type containing 2)

Weak evidence from PAR-CLIP, PMID 22291592 (2):
- ZNF460 (zinc finger protein 460)
- APOL2 (apolipoprotein L2)

Weak evidence from PAR-CLIP, PMID 23446348 (5):
- YOD1 (YOD1 deubiquitinase)
- IFT38 (intraflagellar transport 38)
- CLIC4 (CLIC family member 4)
- FNBP1L (formin binding protein 1 like)
- WBP2 (WW domain binding protein 2)

Weak evidence from PAR-CLIP, PMID 23592263 (19):
- AHR (aryl hydrocarbon receptor)
- C5orf22 (chromosome 5 open reading frame 22)
- CEP162 (centrosomal protein 162)
- CREBRF (CREB3 regulatory factor)
- CTDSPL2 (CTD small phosphatase like 2)
- GABARAPL1 (GABA type A receptor associated protein like 1)
- GRAP2 (GRB2 related adaptor protein 2)
- IER2 (immediate early response 2)
- NPAT (nuclear protein, coactivator of histone transcription)
- NRF1 (nuclear respiratory factor 1)
- RAD21 (RAD21 cohesin complex component)
- RHD (Rh blood group D antigen)
- RSKR (ribosomal protein S6 kinase related)
- SLC22A23 (solute carrier family 22 member 23)
- TMOD3 (tropomodulin 3)
- TRAF5 (TNF receptor associated factor 5)
- TRPM7 (transient receptor potential cation channel subfamily M member 7)
- VCP (valosin containing protein)
- ZIC5 (Zic family zinc finger 5)

Weak evidence from PAR-CLIP, PMID 24398324 (3):
CHEK2, PLCG2, UBN2

Weak evidence from PAR-CLIP, PMID 26701625 (8):
BLTP2, DIRAS1, EDF1, FBXW8, MED16, SCAMP4, TPM3, ZBTB20

Weak evidence from PAR-CLIP, PMID 27292025 (6):
ATP5MC3, ZDHHC24, NCKIPSD, NCKAP1, DSEL, TRMT112
